Reaction class: C8x-C8y:*-O1a:C8x+C8x-C8x+C8x; C8y-C8y:O1a+*-*+C5x:C8x+C8y-C8x+C8y; C8y-C8y:O2x+*-*+C5x:C8x+C8y-C8x+C8y; O2x-O1a:C8y-*:C8y-C8y
KEGG reaction class RC03160 (atom-type changes at the reaction centre, the different atoms and the matched atoms)

Substrate-product pairs:
- 6-Demethylsterigmatocystin / Versicolorin A
- Dihydrodemethylsterigmatocystin / Versicolorin B

Reactions:
- Versicolorin B <=> Dihydrodemethylsterigmatocystin (R10480)
- Versicolorin A <=> 6-Demethylsterigmatocystin (R10481)

Pathways:
- Aflatoxin biosynthesis (rn00254)
- Metabolic pathways (rn01100)
- Biosynthesis of secondary metabolites (rn01110)

Orthologs:
- sterigmatocystin biosynthesis cytochrome P450 monooxygenase (K24438)
- NADPH-dependent reductase (K24856)
- oxidoreductase AflX (K24857)
- oxidoreductase AflY (K24858)
